Gut mycobiota in immunity and inflammatory disease
Gut mycobiota in immunity and inflammatory disease. Xin V. Li, et al. Immunity. ;50(6):1365-1379. PMC6585451, F2

Members of the gut mycobiota, such as C. albicans and S. cerevisiae, are protective against systemic bacterial and fungal infections via trained immunity and/or activation of adaptive Th17 immunity. Fungal cell wall constituents such as b-glucan and chitin can enhance aerobic glycolysis in monocytes through the activation of dectin-1/ AKT/mTOR/HIF-1α pathway, leading to pro-inflammatory cytokines production, such as IL-6 and CSF1. In addition, S. cerevisiae derived mannans can initiate systemic protection against DSS induced intestinal inflammation in mice in the absence of commensal bacteria. Thus, mycobiota mediated trained immunity provides systemic immune-protection against systemic infection with bacterial and fungal pathogens. Gut commensal C. albicans also provides protection against systemic C. albicans, A. fumigatus and S. aureus by priming adaptive Th17 mediated-immune responses.

Candidate Homo sapiens genes, from OCR of the figure and alias matching: IL17F, MTOR, CSF1
Candidate Mus musculus genes, from OCR of the figure and alias matching: Il17f, Mtor, Hif1a, Csf1
